C1a-C6a:C1z+*+*-*+O6a+O6a:*-*
KEGG reaction class RC03183 (atom-type changes at the reaction centre, the different atoms and the matched atoms)

Substrate-product pairs:
  Formate / Androstenedione
  Formate / Testosterone

Reactions:
  Testosterone + 3 Oxygen + 3 [Reduced NADPH---hemoprotein reductase] <=> Estradiol-17beta + Formate + 4 H2O + 3 [Oxidized NADPH---hemoprotein reductase] (R10511)
  Androstenedione + 3 Oxygen + 3 [Reduced NADPH---hemoprotein reductase] <=> Estrone + Formate + 4 H2O + 3 [Oxidized NADPH---hemoprotein reductase] (R10515)
